Organism: Homo sapiens
Source: CollecTRI2
Regulator class: DNA-binding transcription factor
Content: signed links from curated resources and from text mining of abstracts (ExTRI2); counts in brackets are statements of an increase or a decrease

Activated targets (5):
- VEGFA (vascular endothelial growth factor A): ExTRI2; PMID 18451308
- DNAH8 (dynein axonemal heavy chain 8): ExTRI2; PMID 10777498
- COL11A2 (collagen type XI alpha 2 chain): ExTRI2; PMID 37520264
- MMP9 (matrix metallopeptidase 9): ExTRI2; PMID 37520264
- HSPA5 (heat shock protein family A (Hsp70) member 5): ExTRI2 (2 up, 0 down); PMID 10777498, 18213612, 19838160

Repressed targets (8):
- CDH1 (cadherin 1): ExTRI2; PMID 37520264
- VIM (vimentin): ExTRI2; PMID 37520264
- BCL2 (BCL2 apoptosis regulator): ExTRI2; PMID 37520264
- SNAI1 (snail family transcriptional repressor 1): ExTRI2; PMID 37520264
- CDH2 (cadherin 2): ExTRI2; PMID 37520264
- BAX (BCL2 associated X, apoptosis regulator): ExTRI2; PMID 37520264
- TP53 (tumor protein p53): ExTRI2; PMID 37520264
- CDKN1A (cyclin dependent kinase inhibitor 1A): ExTRI2; PMID 37520264

Targets with no sign in the literature, given a negative sign by the database's default rules (2):
- HSPA4 (heat shock protein family A (Hsp70) member 4): ExTRI2; PMID 11836248
- SOX2 (SRY-box transcription factor 2): ExTRI2; PMID 36359223

Regulator: DNAJC1 (DnaJ heat shock protein family (Hsp40) member C1)
